MNXR150952: reaction in the MetaNetX namespace

Reaction: erythrodiol + an oxidized flavin + H2O = beta-amyrin + a reduced flavin + O2
Not balanced or not checked.
Compounds:
- erythrodiol (MNXM104925; chebi:67939), C30H50O2, charge 0, SMILES CC1(C)CC[C@]2(CO)CC[C@]3(C)C(=CC[C@@H]4[C@@]5(C)CC[C@H](O)C(C)(C)[C@@H]5CC[C@]43C)[C@@H]2C1
- an oxidized flavin (MNXM729100; chebi:60531), C12H8N4O2*, charge -1, SMILES [*]N1C2=CC(C)=C(C)C=C2N=C2C(=O)[N-]C(=O)N=C21
- H2O (WATER; mnx:WATER), H2O, charge 0, SMILES [H]O[H]
- beta-amyrin (MNXM1077; chebi:10352), C30H50O, charge 0, SMILES CC1(C)CC[C@]2(C)CC[C@]3(C)C(=CC[C@@H]4[C@@]5(C)CC[C@H](O)C(C)(C)[C@@H]5CC[C@]43C)[C@@H]2C1
- a reduced flavin (MNXM728238; chebi:62787), C12H11N4O2*, charge 0, SMILES [*]N1C2=CC(C)=C(C)C=C2NC2=C1NC(=O)NC2=O
- O2 (MNXM735438; chebi:15379), O2, charge 0, SMILES O=O

The same reaction in each source database:
- MetaCyc RXN-13503: beta-amyrin + a reduced [NADPH-hemoprotein reductase] + dioxygen => erythrodiol + an oxidized [NADPH-hemoprotein reductase] + H2O
